# NRG3
Organism: Homo sapiens
Protein name: Pro-neuregulin-3, membrane-bound isoform

Receptors in cell-cell communication lists:
- ERBB4 (Receptor tyrosine-protein kinase erbB-4): listed by Baccin 2019 (via LIANA), CellCall (via LIANA), CellChatDB (via LIANA), CellChatDB v2, CellPhoneDB (via LIANA), CellPhoneDB v5, CellTalkDB, ConnectomeDB2025, EMBRACE (via LIANA), Guide to Pharmacology (via LIANA), HPMR (via LIANA), ICELLNET v2, LRdb, NicheNet v1, NicheNet v2, OmniPath ligrecextra, Qiao 2014, Ramilowski 2015, connectomeDB2020, iTALK; NRG signalling; secreted signaling; KEGG: hsa04012; Signaling by Neuregulin; ligand-receptor; Growth factor: Neuregulin; plasma membrane ligand; literature supported; stimulation; PMID 9275162, 9772300, 14967450, 7477375, 23331499, 18988627
- ERBB3 (Receptor tyrosine-protein kinase erbB-3): listed by CellTalkDB, ConnectomeDB2025, LIANA consensus, LRdb, NicheNet v2, OmniPath ligrecextra; PMID 9772300
- ERBB2 (Receptor tyrosine-protein kinase erbB-2): listed by CellTalkDB, ConnectomeDB2025, LRdb, NicheNet v2, OmniPath ligrecextra; PMID 9772300
- ERBB2+ERBB4: listed by CellChatDB (via LIANA), CellChatDB v2, Cellinker (via LIANA), LIANA consensus, OmniPath ligrecextra; NRG signalling; secreted signaling; KEGG: hsa04012; PMID 9275162, 10214951
- EGFR (Epidermal growth factor receptor): listed by ConnectomeDB2025, LIANA consensus, NicheNet v2; PMID 9772300
- ERBB4+ERBB2: listed by ICELLNET v2; Growth factor: Neuregulin; PMID 10214951